L-lysine biosynthesis via DAP pathway in Listeria monocytogenes serovar 1/2a (strain ATCC BAA-679 / EGD-e)

Class: Amino-acid biosynthesis

Sub-pathway: (S)-tetrahydrodipicolinate from L-aspartate
Step 3 of 4: 4-hydroxy-tetrahydrodipicolinate synthase, gene dapA (lmo1435), UniProt Q8Y766, EC 4.3.3.7
  L-aspartate 4-semialdehyde + pyruvate = (2S,4S)-4-hydroxy-2,3,4,5-tetrahydrodipicolinate + H2O + H(+) [RHEA:34171]
  Location: Cytoplasm
  Function: Catalyzes the condensation of (S)-aspartate-beta-semialdehyde [(S)-ASA] and pyruvate to 4-hydroxy-tetrahydrodipicolinate (HTPA).
  Evidence for the pathway: by sequence model
Step 4 of 4: 4-hydroxy-tetrahydrodipicolinate reductase, gene dapB (lmo1907), UniProt Q8Y5Z6, EC 1.17.1.8
  (S)-2,3,4,5-tetrahydrodipicolinate + NAD(+) + H2O = (2S,4S)-4-hydroxy-2,3,4,5-tetrahydrodipicolinate + NADH + H(+) [RHEA:35323]
  (S)-2,3,4,5-tetrahydrodipicolinate + NADP(+) + H2O = (2S,4S)-4-hydroxy-2,3,4,5-tetrahydrodipicolinate + NADPH + H(+) [RHEA:35331]
  Location: Cytoplasm
  Function: Catalyzes the conversion of 4-hydroxy-tetrahydrodipicolinate (HTPA) to tetrahydrodipicolinate.
  Evidence for the pathway: by sequence model

Sub-pathway: LL-2,6-diaminopimelate from (S)-tetrahydrodipicolinate (acetylase route)
Step 1 of 3: 2,3,4,5-tetrahydropyridine-2,6-dicarboxylate N-acetyltransferase, gene dapH (lmo1011), UniProt Q8Y8A1, EC 2.3.1.89
  (S)-2,3,4,5-tetrahydrodipicolinate + acetyl-CoA + H2O = L-2-acetamido-6-oxoheptanedioate + CoA [RHEA:13085]
  Function: Catalyzes the transfer of an acetyl group from acetyl-CoA to tetrahydrodipicolinate.
  Evidence for the pathway: by sequence model
Step 3 of 3: N-acetyldiaminopimelate deacetylase, gene lmo1012, UniProt Q8Y8A0, EC 3.5.1.47
  N-acetyl-(2S,6S)-2,6-diaminopimelate + H2O = (2S,6S)-2,6-diaminopimelate + acetate [RHEA:20405]
  Evidence for the pathway: by sequence model

Sub-pathway: DL-2,6-diaminopimelate from LL-2,6-diaminopimelate
Step 1 of 1: Diaminopimelate epimerase, gene dapF (lmo2018), UniProt Q8Y5N9, EC 5.1.1.7
  (2S,6S)-2,6-diaminopimelate = meso-2,6-diaminopimelate [RHEA:15393]
  Location: Cytoplasm
  Function: Catalyzes the stereoinversion of LL-2,6-diaminopimelate (L,L-DAP) to meso-diaminopimelate (meso-DAP), a precursor of L-lysine and an essential component of the bacterial peptidoglycan.
  Evidence for the pathway: by sequence model
